BTG3 (Homo sapiens): relations recorded in Comparative Toxicogenomics Database
Gene-to-gene relations here were derived automatically, often by joining two papers through a shared chemical. They need not mean that one gene acts on the other.

BTG3 has its expression controlled by NOG [PMID 27188386].
BTG3 is affected by (S)-colchicine [PMID 24211769]; 17beta-estradiol [PMID 20106945, 31614463]; 2,3,7,8-tetrachlorodibenzodioxine [PMID 29704546]; 5-aza-2'-deoxycytidine [PMID 19221000, 23300844]; CH-223191 [PMID 29704546]; Lactic Acid [PMID 30851411]; N(alpha)-methyl-L-tryptophan [PMID 31054353]; S-(1,2-dichlorovinyl)-L-cysteine [PMID 35811015]; adenine [PMID 24211769]; aflatoxin B1 [PMID 20106945, 22100608, 22484513, 23052194, 25378103, 27153756 and 1 more]; antimycin A [PMID 33512557]; atrazine [PMID 22378314, 25929836]; benzo[a]pyrene [PMID 20106945, 21632981, 21714911, 22228805, 22316170, 26238291 and 2 more]; benzo[a]pyrene diol epoxide I [PMID 19150397, 26238291]; bisphenol A [PMID 26063408, 29275510]; chlorpromazine [PMID 15924885]; cisplatin [PMID 23300844, 27594783]; copper(II) sulfate [PMID 19549813]; cyclosporin A [PMID 20106945, 25562108, 27989131]; deguelin [PMID 33512557]; dicrotophos [PMID 28302478]; dorsomorphin [PMID 27188386]; doxorubicin [PMID 29803840]; etoposide [PMID 24211769]; genistein [PMID 19221000].
BTG3 is affected by hydrogen peroxide [PMID 18951874]; hydroxyurea [PMID 24211769]; iron dichloride [PMID 35984750]; lipopolysaccharide [PMID 35811015]; mercury dibromide [PMID 26272509]; methyl methanesulfonate [PMID 23649840]; methylmercury chloride [PMID 23179753, 23458150, 26272509, 28001369]; mitomycin C [PMID 24211769]; nickel atom [PMID 23195993]; p-chloromercuribenzoic acid [PMID 26272509, 27188386]; paclitaxel [PMID 15907983]; paracetamol [PMID 18544908, 21420995, 22230336]; phenylmercury acetate [PMID 26272509, 27188386]; picoxystrobin [PMID 33512557]; rotenone [PMID 33512557]; sodium arsenite [PMID 28589171]; sunitinib [PMID 31533062]; theophylline [PMID 18951874]; thimerosal [PMID 27188386]; trichostatin A [PMID 24935251]; valproic acid [PMID 17292431, 24383497, 25979313, 26272509, 27188386, 28001369 and 1 more].